An enzyme

Reaction
  10-formyltetrahydrofolate + L-methionyl-tRNAfMet = tetrahydrofolate + N-formylmethionyl-tRNAfMet

Reactions in KEGG
  L-Methionyl-tRNA + 10-Formyltetrahydrofolate <=> Tetrahydrofolate + N-Formylmethionyl-tRNA (R03940)

Substrates
  10-formyltetrahydrofolate; L-methionyl-tRNAfMet

Products
  tetrahydrofolate; N-formylmethionyl-tRNAfMet

Pathways
  Aminoacyl-tRNA biosynthesis (map00970)
  Metabolic pathways (map01100)

This enzyme is methionyl-tRNA formyltransferase.
EC 2.1.2.9
Class: Transferases > Transferring one-carbon groups > Hydroxymethyl-, formyl- and related transferases
Systematic name: 10-formyltetrahydrofolate:L-methionyl-tRNA N-formyltransferase
Also called: N10-formyltetrahydrofolic-methionyl-transfer ribonucleic transformylase; formylmethionyl-transfer ribonucleic synthetase; methionyl ribonucleic formyltransferase; methionyl-tRNA Met formyltransferase; methionyl-tRNA transformylase; methionyl-transfer RNA transformylase; methionyl-transfer ribonucleate methyltransferase; methionyl-transfer ribonucleic transformylase

Orthologs
  methionyl-tRNA formyltransferase (MTFMT, fmt, K00604): human MTFMT; budding yeast FMT1; Arabidopsis pde194; E. coli fmt

History
  EC 2.1.2.9 created 1972, modified 2002, modified 2012

References
  Dickerman HW et al. Methionyl soluble ribonucleic acid transformylase. I. Purification and partial characterization. J Biol Chem 242:1522-5 (1967) PMID:5337045
